Capn10 (MGI:MGI:1344392)
GO-CAM causal activity model. Organism: Mus musculus.

Annotated activities:
- Capn10 acts causally upstream of or within positive regulation of type B pancreatic cell apoptotic process [PMID 15044459]